Curated chemical-gene interactions, Comparative Toxicogenomics Database
Organism: Saccostrea cuccullata

The compound results in decreased expression of protein:
- ALPHATUB84B, PHB1, TIM10, TSP_00675 (PMID 22230729)

The compound results in increased expression of mRNA:
- AKAP17A, OPLAH (PMID 22230729)

The compound results in increased expression of protein:
- AKAP17A, OPLAH (PMID 22230729)

The compound results in decreased expression of mRNA:
- ALPHATUB84B, PHB1 (PMID 22230729)

Compound: Cadmium Chloride (MeSH D019256)
